CLEC1B (C-type lectin domain family 1, member B)
Signalling relations curated in SPIKE. Organism: Homo sapiens.

Interacts with: NINL (Y2H) [PMID 16189514]